Automatic matches of the figure's words to Homo sapiens gene names (unchecked): TAM, CCL2, CSF1, FOXP3, IDO1

Caption: Mechanisms of DC tolerance in the tumor microenvironment. It is possible for tumor-derived soluble mediators to functionally tolerate DCs located inside tumor beds, tumor-draining lymph node tissues, or at more distant metastatic sites. This pathway promotes DC-dependent Treg differentiation while suppressing DC-mediated effector T cell responses, which aids in tumor development and progression. Reproduced with permission from []. Copyright 2019, Frontiers Media S.A.
Paper: Tumor-Infiltrating Dendritic Cells: Decisive Roles in Cancer Immunosurveillance, Immunoediting, and Tumor T Cell Tolerance. Theodora Katopodi, et al. Cells. 2022 Oct;11(20):3183. PMC9600942, F5
Pathway figure: Tumor-Infiltrating Dendritic Cells: Decisive Roles in Cancer Immunosurveillance, Immunoediting, and Tumor T Cell Tolerance
